Caption: Disordered metabolic pathway network in stroke and the interventional effects of DSCXQ. The names marked in red represent up-regulated metabolites in model rats, and the names marked in green represent down-regulated metabolites in model rats. The names marked in black represent undetected metabolites. The metabolites reversed by DSCXQ are marked with up and down arrows.
Paper: Neuroprotective Effects of Danshen Chuanxiongqin Injection Against Ischemic Stroke: Metabolomic Insights by UHPLC-Q-Orbitrap HRMS Analysis. Peipei Zhou, et al. Front Mol Biosci. 2021;8:630291. PMC8138457, F6
Pathway figure: Neuroprotective Effects of Danshen Chuanxiongqin Injection Against Ischemic Stroke: Metabolomic Insights by UHPLC-Q-Orbitrap HRMS Analysis
